Red Blood Cell Gas Exchange (PW126100)

Organism: Homo sapiens
Category: Physiological

Description:
The primary function of erythrocytes (red blood cells) is to exchange oxygen and carbon dioxide through tiny blood vessels called capillaries. In the lungs, oxygen diffuses into the blood, hemoglobin molecules release carbon dioxide picked up from body tissues. This allows oxygen to attach to the hemoglobin molecules and it can be carried to the rest of the body. Hemoglobin is a protein that makes blood red and carries oxygen throughout the circulation. The adult form of hemoglobin contains 2 alpha chains and 2 beta chains. When CO2 is removed from tissues, a portion of it is dissolved in the plasma and converted to bicarbonate. A majority of the CO2 is taken up by the RBCs and follows one of three transport pathways. 1. The CO2 is dissolved into the RBC cytoplasm. 2. CO2 is converted, by carbonic anhydrase, into bicarbonate which is exchanged at the cell membrane for a chloride ion (involved in the Chloride shift). This bicarbonate removal increases CO2 uptake into the cell. 3. CO2 is carried by carbaminohemoglobin which can be transported to the lung for removal. After offloading of oxygen into tissues, hemoglobin has an increased affinity for carbon dioxide and hydrogen ions (Haldane effect).

Proteins:
Hemoglobin subunit alpha (HBA1, P69905); Hemoglobin subunit beta (HBB, P68871); Band 3 anion transport protein (SLC4A1, P02730); Carbonic anhydrase 1 (CA1, P00915)

Compounds and other labels in the diagram:
Carbon dioxide; Carbonic acid; Chloride ion; Hydrogen; Hydroxide; Oxygen; Water; Zinc (II) ion

References:
PMID 25860